Drug group: Amfetamine
KEGG drug group DG00966

Members:
  D07445  Amfetamine (INN)  <US>
  D02074  Amphetamine sulfate (USP)  <US>
  D11622  Amphetamine aspartate monohydrate

Comment:
  ATC code: N06BA01
